Organism: Xanthomonadales
Source: RegPrecise 3
Regulator type: Transcription factor
Regulation mode: repressor
Genomes: Xylella fastidiosa 9a5c (9 genes); Xanthomonas campestris pv. campestris str. ATCC 33913 (9 genes); Stenotrophomonas maltophilia K279a (9 genes); Xanthomonas axonopodis pv. citri str. 306 (9 genes)
Most common sites: TGTACTAACACGCTATTACA, TGTAATAGTTCGCTATATCA, TGTACTAACGCGCTATTACA

Regulated gene orthologs, most conserved first:
- hisR (Predicted histidine repressor, TrpR family): 4 of 4 genomes (XF2221, XCC1807, Smlt2161, XAC1827)
- hisG (ATP phosphoribosyltransferase (EC 2.4.2.17)): 4 of 4 genomes (XF2220, XCC1808, Smlt2162, XAC1828)
- hisD (Histidinol dehydrogenase (EC 1.1.1.23)): 4 of 4 genomes (XF2219, XCC1809, Smlt2163, XAC1829)
- hisC (Histidinol-phosphate aminotransferase (EC 2.6.1.9)): 4 of 4 genomes (XF2218, XCC1810, Smlt2164, XAC1830)
- hisB (Histidinol-phosphatase (EC 3.1.3.15) / Imidazoleglycerol-phosphate dehydratase (EC 4.2.1.19)): 4 of 4 genomes (XF2217, XCC1811, Smlt2165, XAC1831)
- hisH (Imidazole glycerol phosphate synthase amidotransferase subunit (EC 2.4.2.-)): 4 of 4 genomes (XF2216, XCC1812, Smlt2166, XAC1832)
- hisA (Phosphoribosylformimino-5-aminoimidazole carboxamide ribotide isomerase (EC 5.3.1.16)): 4 of 4 genomes (XF2215, XCC1813, Smlt2167, XAC1833)
- hisF (Imidazole glycerol phosphate synthase cyclase subunit (EC 4.1.3.-)): 4 of 4 genomes (XF2214, XCC1814, Smlt2168, XAC1834)
- hisIE (Phosphoribosyl-AMP cyclohydrolase (EC 3.5.4.19) / Phosphoribosyl-ATP pyrophosphatase (EC 3.6.1.31)): 4 of 4 genomes (XF2213, XCC1815, Smlt2169, XAC1835)

Regulog: HisR - Xanthomonadales
Biological process: Histidine biosynthesis
Effector: Histidine
Regulator family: TrpR
